# ubiB, regulator of octaprenylphenol hydroxylation, ubiquinone synthesis; regulator of 2'-N-acetyltransferase; putative ABC1 family protein kinase (Escherichia coli K-12)

Lipid-related gene in the LIPID MAPS Proteome Database (LMP007638). Gene ID 948322. UniProt P0A6A0.

Synonyms: ECK3829; JW3812; aarF; yigQ; yigR; yigS
Summary: [More information is available at EcoGene: EG11476]. ubiB is thought to encode 2-octaprenylphenol hydroxylase, which catalyzes the first hydroxylation step in the ubiquinone biosynthesis pathway. [More information is available at EcoCyc: EG11476].